icariin
organism not stated, Comparative Toxicogenomics Database, MeSH C056599

Icariin results in increased expression of mRNA:
- HSPA5 (PMID 19894545)

Icariin results in increased activity of protein:
- SHC1 (PMID 23993977)
